# 2-dehydro-3-deoxy-L-fuconate aldolase
EC 4.1.2.64
Class: Lyases > Carbon-carbon lyases > Aldehyde-lyases
Systematic name: 2-dehydro-3-deoxy-L-fuconate (S)-lactaldehyde-lyase (pyruvate-forming)
Also called: 2-keto-3-deoxy-L-fuconate aldolase; L-2-keto-3-deoxyfuconate aldolase; fucH (gene name)

[Reaction]
- 2-dehydro-3-deoxy-L-fuconate = pyruvate + (S)-lactaldehyde

[Reactions in KEGG]
- 2-Dehydro-3-deoxy-L-fuconate <=> Pyruvate + (S)-Lactaldehyde (R13181)

[Substrates]
- 2-dehydro-3-deoxy-L-fuconate

[Products]
- pyruvate; (S)-lactaldehyde

[Pathways]
- Fructose and mannose metabolism (map00051)
- Metabolic pathways (map01100)
- Microbial metabolism in diverse environments (map01120)

[Comment]
- The enzyme, characterized from the bacteria Veillonella ratti and Campylobacter jejuni, participates in an L-fucose degradation pathway. It also has significant activity with 2-dehydro-3-deoxy-D-pentonate (cf. EC 4.1.2.28, 2-dehydro-3-deoxy-D-pentonate aldolase).

[Orthologs]
- 2-dehydro-3-deoxy-L-fuconate aldolase (fucH, K26911)

[History]
- EC 4.1.2.64 created 2023

[References]
- Watanabe S. Characterization of l-2-keto-3-deoxyfuconate aldolases in a nonphosphorylating l-fucose metabolism pathway in anaerobic bacteria. J Biol Chem 295:1338-1349 (2020) PMID:31914410
